conjugal transfer pilus assembly protein TraB
KEGG ortholog K12065
Symbol: traB

## Functional classification
  KEGG Orthology (KO) > Brite Hierarchies > Protein families: signaling and cellular processes > Secretion system
  Secretion system > Type IV secretion system > Conjugal transfer pilus assembly protein

## Cross-references
  TC: 3.A.7.11.1

## References
  Hamilton HL et al. Neisseria gonorrhoeae secretes chromosomal DNA via a novel type IV secretion system. Mol Microbiol 55:1704-21 (2005) doi:10.1111/j.1365-2958.2005.04521.x
